L-tryptophan biosynthesis in Geotalea daltonii (strain DSM 22248 / JCM 15807 / FRC-32) (Geobacter daltonii)

Class: Amino-acid biosynthesis

Sub-pathway: L-tryptophan from chorismate
Step 2 of 5: Anthranilate phosphoribosyltransferase, gene trpD (Geob_3438), UniProt B9M5M2, EC 2.4.2.18
  N-(5-phospho-beta-D-ribosyl)anthranilate + diphosphate = 5-phospho-alpha-D-ribose 1-diphosphate + anthranilate [RHEA:11768]
  Cofactors: Mg(2+)
  Function: Catalyzes the transfer of the phosphoribosyl group of 5-phosphorylribose-1-pyrophosphate (PRPP) to anthranilate to yield N-(5'-phosphoribosyl)-anthranilate (PRA).
  Evidence for the pathway: by sequence model
Step 3 of 5: N-(5'-phosphoribosyl)anthranilate isomerase, gene trpF (Geob_3436), UniProt B9M5M0, EC 5.3.1.24
  N-(5-phospho-beta-D-ribosyl)anthranilate = 1-(2-carboxyphenylamino)-1-deoxy-D-ribulose 5-phosphate [RHEA:21540]
  Evidence for the pathway: by sequence model
Step 5 of 5: Tryptophan synthase alpha chain, gene trpA (Geob_1866), UniProt B9M7D5, EC 4.2.1.20
  (1S,2R)-1-C-(indol-3-yl)glycerol 3-phosphate + L-serine = D-glyceraldehyde 3-phosphate + L-tryptophan + H2O [RHEA:10532]
  Evidence for the pathway: by sequence model
